Kinetics of accumulation of proteins involved in carbon and plastidial metabolisms in M
Proteomics of Medicago truncatula Seed Development Establishes the Time Frame of Diverse Metabolic Processes Related to Reserve Accumulation. Karine Gallardo, et al. Plant Physiol. 2003 Oct;133(2):664-682. PMC219042, F5

Kinetics of accumulation of proteins involved in carbon and plastidial metabolisms in M. truncatula developing seeds. Some enzymes and substrates leading to the synthesis of starch and/or oil are shown. Not shown are other contributions to oil metabolism, such as the oxidative pentose phosphate pathway. FAS, Fatty acid synthesis; PEP, phosphoenolpyruvate; TAG, triacylglyceride.
